# 1-phosphatidylinositol 4,5-bisphosphate phosphodiesterase beta-1 (PLCB1, UniProt Q9NQ66)

Organism: Homo sapiens
Cofactors: Calcium
EC: 3.1.4.11

## Reactions catalysed
PIP2[4,5](16:0|18:1(9z)) + Water => DG(16:0/18:1(9Z)/0:0) + Inositol 1,4,5-trisphosphate
PIP2[4,5](16:0/18:1(9Z))  + Water => DG(16:0/18:1(9Z)/0:0) + Inositol 1,4,5-trisphosphate
PIP2(16:0/20:3(8Z,11Z,14Z)) => Inositol 1,4,5-trisphosphate + DG(14:0/14:1(9Z)/0:0)
PIP2 + Water => Inositol 1,4,5-trisphosphate + Diacylglycerol
PIP2 + Water => DG + IP3

## Regulation
Succinate receptor 1 activates (+) 1-phosphatidylinositol 4,5-bisphosphate phosphodiesterase beta-1
1-phosphatidylinositol 4,5-bisphosphate phosphodiesterase beta-1 activates (+) Inositol 1,4,5-trisphosphate
1-phosphatidylinositol 4,5-bisphosphate phosphodiesterase beta-1 activates (+) Diacylglycerol kinase alpha
Guanine nucleotide-binding protein G(q) activates (+) 1-phosphatidylinositol 4,5-bisphosphate phosphodiesterase beta-1

## Function
The production of the second messenger molecules diacylglycerol (DAG) and inositol 1,4,5-trisphosphate (IP3) is mediated by activated phosphatidylinositol-specific phospholipase C enzymes.